COMMD1 ubiquitin ligase
Signalling relations curated in SPIKE. Organism: Homo sapiens.
COMMD1 accelerates the ubiquitination and degradation of NF-kappaB subunits through its interaction with a multimeric ubiquitin ligase containing Elongins B and C, Cul2 and SOCS1 (ECS(SOCS1)). 

- Complex with members: ELOB, ELOC, CUL2, SOCS1, COMMD1
- Downstream: COMMD1 ubiquitin ligase inhibits (-) RELA by ubiquitination [Maine 2007, PMID 17183367]
- Interacts with: KAT2A (IP) [PMID 19339690]